Schematic Model of apoptotic signaling induced by targeting EphA2 gene by siRNA in MMC
Silencing receptor EphA2 induces apoptosis and attenuates tumor growth in malignant mesothelioma. Kamal A Mohammed, et al. Am J Cancer Res. 2011;1(3):419-431. PMC3180062, F8

Schematic Model of apoptotic signaling induced by targeting EphA2 gene by siRNA in MMC. The extrinsic pathway is initiated with FADD activation which affects caspase-8 activity. The activated caspase-8 cleaves Bid to t-Bid which transloactes to the mitochon-drial compartment that indicates the onset of intrinsic pathway. The various intermediate molecules studied were listed in the diagram. Cyto-c = cytochrome-c; casp-8 = caspase-8; casp-9 = caspase-9; casp-3 = caspase-3; Apaf-1 = apoptotic activating factor -1. Arrows indicates activation, and inverted ‘T’ sign indicate inhibition.

Automatic matches of the figure's words to Homo sapiens gene names (unchecked): EPHA2, FADD, BID, BAX, CASP9, CASP3
